BAG1: innate immunity interactions
Curated in InnateDB. Organism: Homo sapiens.

BAG1 and NFKB1 physically associate at the EGFR promoter (physical association; NFKB1 DNA). chromatin immunoprecipitation assay, epithelial cell, colorectal cancer cell line, PMID 21963853
BAG1 and NFKB1 physically associate at the PTGS2 promoter (physical association; NFKB1 DNA). chromatin immunoprecipitation assay, epithelial cell, colorectal cancer cell line, PMID 21963853
BAG1 physically associates with EGFR promoter (physical association). chromatin immunoprecipitation assay, epithelial cell, colorectal cancer cell line, PMID 21963853
BAG1 physically associates with PTGS2 promoter (physical association). chromatin immunoprecipitation assay, epithelial cell, colorectal cancer cell line, PMID 21963853
BAG1 physically associates with VDR (physical association). coimmunoprecipitation, prostate cancer cell line, PMID 10967105
MYC physically associates with BAG1 promoter (physical association). chromatin immunoprecipitation assay, epithelial cell, large cell lung cancer cell line, PMID 21986497
NFKB1 physically associates with BAG1 (physical association; NFKB1 DNA). anti bait coimmunoprecipitation, epithelial cell, colorectal cancer cell line, PMID 21963853
RELA physically associates with BAG1 (physical association). anti bait coimmunoprecipitation, epithelial cell, colorectal cancer cell line, PMID 21963853